TPI1: pathway-derived functional interactions
Reactome functional interaction network. Organism: Homo sapiens.

TPI1 is acted on by [expression control] SP1.